One subsystem of Ankrah2021 - Genome scale metabolic model of Drosophila gut microbe Acetobacter pomorum (BioModels MODEL2002040003), a genome-scale metabolic model of Acetobacter pomorum: 21 reactions and 20 genes.

- Guanine + 5-Phospho-alpha-D-ribose 1-diphosphate => GMP + Diphosphate in the cytoplasm. Guanine phosphoribosyltransferase (EC 2.4.2.8), encoded by ApDm4_0014.
- ATP + dAMP <=> ADP + dADP in the cytoplasm. Deoxyadenylate kinase (EC 2.7.4.3, 2.7.4.13, 2.7.4.11), encoded by ApDm4_0884.
- ATP + IDP <=> ADP + ITP in the cytoplasm. Nucleoside diphosphate kinase  ATPIDP (EC 2.7.4.6), encoded by ApDm4_1049.
- dGTP + H2O => Deoxyguanosine + Inorganic triphosphate in the cytoplasm. Nucleoside triphosphate tripolyhydrolase (EC 3.1.5.1), encoded by ApDm4_2167.
- ATP + GTP => AMP + Guanosine 3-diphosphate 5-triphosphate + H+ in the cytoplasm. GTP diphosphokinase (EC 2.7.6.5), encoded by ApDm4_2674.
- Guanosine 3-diphosphate 5-triphosphate + H2O => GTP + Diphosphate in the cytoplasm. Guanosine 3'-diphosphate 5'-triphosphate 3'-diphosphatase (EC 3.1.7.2), encoded by ApDm4_2674.
- Guanosine 3-diphosphate 5-triphosphate + H2O => H+ + Phosphate + Guanosine 3',5'-bis(diphosphate) in the cytoplasm. Guanosine-5'-triphosphate,3'-diphosphate diphosphatase (EC 3.6.1.11, 3.6.1.40), encoded by ApDm4_0172.
- H2O + Guanosine 3',5'-bis(diphosphate) => GDP + Diphosphate in the cytoplasm. Guanosine-3',5'-bis(diphosphate) 3'-diphosphatase (EC 3.1.7.2), encoded by ApDm4_2674.
- ATP + GDP => AMP + H+ + Guanosine 3',5'-bis(diphosphate) in the cytoplasm. GDP diphosphokinase (EC 2.7.6.5), encoded by ApDm4_2674.
- ADPribose + H2O => AMP + 2 H+ + alpha-D-Ribose 5-phosphate in the cytoplasm. ADPribose diphosphatase (EC 3.6.1.13), encoded by ApDm4_1890.
- P1,P4-Bis(5'-adenosyl) tetraphosphate + H2O => 2 ADP + 2 H+ in the cytoplasm. Ap4A hydrolase (EC 3.6.1.41), encoded by ApDm4_1921.
- Guanine + H2O + H+ => Ammonium + Xanthine in the cytoplasm. Guanine deaminase (EC 3.5.4.3), encoded by ApDm4_0514 or ApDm4_0531.
- 5-Phospho-alpha-D-ribose 1-diphosphate + Xanthine => Diphosphate + Xanthosine 5-phosphate in the cytoplasm. Xanthine phosphoribosyltransferase (EC 2.4.2.22), encoded by ApDm4_0014.
- H2O + NAD+ + Xanthine => H+ + NADH + Urate in the cytoplasm. Xanthine dehydrogenase (EC 1.17.1.4), encoded by ApDm4_0522 or ApDm4_0523.
- H2O + O2 + Urate => 5-Hydroxyisourate + Hydrogen peroxide + H+ in the cytoplasm. Urate oxidase (EC 1.7.3.3), encoded by ApDm4_0518.
- 5-Hydroxyisourate + H2O => 5-Hydroxy-2-oxo-4-ureido-2,5-dihydro-1H-imidazole-5-carboxylate in the cytoplasm. Hydroxyisourate hydrolase (EC 3.5.2.17), encoded by ApDm4_0520.
- 5-Hydroxy-2-oxo-4-ureido-2,5-dihydro-1H-imidazole-5-carboxylate + H+ => Allantoin + CO2 in the cytoplasm. Allantoin synthetase (EC 4.1.1.97), encoded by ApDm4_0519.
- ATP + GTP + H2O + Sulfate => Adenosine 5'-phosphosulfate + GDP + Phosphate + Diphosphate in the cytoplasm. Sulfate adenyltransferase (EC 2.7.7.4, 2.7.1.25), encoded by ApDm4_0656 and ApDm4_0657.
- Adenosine + ATP => ADP + AMP + H+ in the cytoplasm. Adenosine kinase (EC 2.7.1.20, 2.7.1.74), encoded by ApDm4_0972.
- ATP => cAMP + Diphosphate in the cytoplasm. Adenylate cyclase (EC 4.6.1.1), encoded by ApDm4_0309 or ApDm4_0959.
- H2O + Hypoxanthine + NAD+ => H+ + NADH + Xanthine in the cytoplasm. Hypoxanthine dehydrogenase (EC 1.17.1.4), encoded by ApDm4_0522 and ApDm4_0523.

Genes: ApDm4_0014, ApDm4_0884, ApDm4_1049, ApDm4_2167, ApDm4_2674, ApDm4_1890, ApDm4_1921, ApDm4_0514, ApDm4_0531, ApDm4_0656, ApDm4_0657, ApDm4_0972, ApDm4_0309, ApDm4_0959, ApDm4_0522, ApDm4_0523, ApDm4_0518, ApDm4_0520, ApDm4_0519, ApDm4_0172

Subsystem: Purine metabolism